Regulon: SO4468 regulon
Organism: Shewanella denitrificans OS217
Source: RegPrecise 3
Regulator type: Transcription factor
Regulation mode: repressor
Size: 4 genes in 2 operons
Method: comparative genomics reconstruction; positions are relative to the first gene's start codon
Regulator family: TetR
Regulator locus tag: Sden_1388
Regulog: SO4468 - Shewanellaceae

Regulated operons:
- SO4468. Site: CTAGACGACCGGTCTAATTG at -36 (score 5.9). Genes: SO4468 (Sden_1388): Transcriptional regulator, TetR family.
- Sden_1387-Sbal_0270-Sbal_0269. Site: CTAGACGACCGGTCTATTAA at -31 (score 5.9). Genes: Sden_1387: Putative oxidoreductase YncB; Sbal_0270 (Sden_1386): ThiJ/PfpI family protein; Sbal_0269 (Sden_1385): Glutathione S-transferase (EC 2.5.1.18).
